NADH dehydrogenase [ubiquinone] flavoprotein 1, mitochondrial (gene NDUFV1, UniProt P25708, BMDBP00348)

Organism: Bos taurus
Type: enzyme
EC: 7.1.1.2
General function: Energy production and conversion
Specific function: Core subunit of the mitochondrial membrane respiratory chain NADH dehydrogenase (Complex I) that is believed to belong to the minimal assembly required for catalysis. Complex I functions in the transfer of electrons from NADH to the respiratory chain. The immediate electron acceptor for the enzyme is believed to be ubiquinone.

Associated metabolites:
Iron; NAD; Ubiquinol; QH2; NADH; Ubiquinone; Ubiquinol-6